Pathway figure: Ergothioneine Stimulates Ca2+-Mediated Brain-Derived Neurotrophic Factor Expression in NE-4C Nerve Cells
Paper: Ergothioneine Stimulates
Ca2+-Mediated
Brain-Derived Neurotrophic Factor Expression in NE-4C Nerve Cells. Caiyue Shi, et al. ACS Omega. 2025 Feb 25;10(7). PMC11866013, F7
Possible Homo sapiens genes, matched automatically to the figure's text: SLC15A4, SLC22A4, ITPR1, ITPR3, CHRNA4, RYR1, RYR2, RYR3, CREB1, CREB3, CREB5, CREB3L1, CREB3L2, CREB3L3, CREB3L4, CREM, ATF1, ATF2, BDNF, BDNF-AS

Caption: Schematic signaling pathway of EGT toward BDNF expression in NE-4C nerve cells
